Organism: Homo sapiens
Source: UbiBrowser, known E3 ligase substrates

Substrates (1):
- PRMT1 (protein arginine methyltransferase 1): PMID 29186683

E3 family: RING
E3 ubiquitin ligase: TRIM48 (tripartite motif containing 48)
